# TP-680
Type: synthetic organic

Targets:
CCK1 receptor [Cckar] (antagonist; pKi 8.9; rat; PMID 8730754)
CCK2 receptor [Cckbr] (antagonist; pKi 5.7; rat; PMID 8730754)